Netrin-1 suppresses the MEK/ERK pathway and ITGB4 in pancreatic cancer
Netrin-1 suppresses the MEK/ERK pathway and ITGB4 in pancreatic cancer. Xi-Zhou An, et al. Oncotarget. 2016 Apr 26;7(17):24719-24733. PMC5029736, Figure 7

Netrin-1 is expressed in the exocrine acini of normal pancreatic tissue, and this expression is impaired in early-stage PDAC. Netrin-1 inhibits PDAC tumorigenesis by interacting with the UNC5b receptor and stimulating FAK phosphorylation. Activated FAK induces the production of nitric oxide (NO) and promotes the expression, 3-nitrotyrosine modification and dephosphorylation of the protein phosphatase PP2A, leading to significantly enhanced PP2A activity. PP2A suppresses MEK/ERK/c-Jun signaling and down-regulates integrin β4 expression, facilitating the in vivo growth arrest of PDAC cells. Interestingly, in this study, that netrin-1 also mildly induced c-Raf phosphorylation, which could promote MEK/ERK signaling. Together, our data suggest that netrin-1 protects against PDAC and, at the same time, imply that netrin-1 intricately regulates PDAC progression in different cells and/or distinct stages of PDAC tumorigenesis.
